Curated model of A. baumannii ATCC 19606 (BioModels MODEL2406250008): Histidine metabolism; rn01100 Metabolic pathways; rn01110 Biosynthesis of secondary metabolites
Organism: Acinetobacter baumannii ATCC 19606 = CIP 70.34 = JCM 6841
1 reaction and 1 gene.

1. L-histidine carboxy-lyase (histamine-forming) (R01167), EC 4.1.1.22, 4.1.1.28
   L-Histidine -> Histamine + CO2  (cytoplasm)
   Genes: PROKKA_02173